YMR210W, putative carboxylic ester hydrolase (Saccharomyces cerevisiae S288c)

Lipid-related gene in the LIPID MAPS Proteome Database (LMP007375). Gene ID 855250. UniProt Q03649.

Synonyms: -
EC Number: 3.1.1.-;
Similarity: Belongs to the AB hydrolase superfamily. AB hydrolase 4 family
Similarity: Belongs to the AB hydrolase superfamily. AB hydrolase 4 family. {ECO:0000305}.
GO function: carboxylic ester hydrolase activity (IEA); transferase activity, transferring acyl groups (ISS)
GO process: medium-chain fatty acid biosynthetic process (IGI)
Domains: AB-hydrolase YheT, putative; Alpha/Beta hydrolase fold; Alpha/beta hydrolase fold-1; Uncharacterised protein family UPF0017, hydrolase-like, conserved site